Sodium/potassium-transporting ATPase subunit beta-3 (gene ATP1B3, UniProt Q3T0C6, BMDBP01032)

Organism: Bos taurus
Type: enzyme
General function: Involved in potassium ion binding
Specific function: This is the non-catalytic component of the active enzyme, which catalyzes the hydrolysis of ATP coupled with the exchange of Na(+) and K(+) ions across the plasma membrane. The exact function of the beta-3 subunit is not known (By similarity).

Associated metabolites
Potassium; Sodium

Pathways
Kidney Function (SMP0119376); Trehalose Degradation (SMP0087263)